Tnfrsf22 (MGI:MGI:1930270)
Organism: Mus musculus
Type: Gene Ontology causal activity model

Annotated activities:
- Tnfrsf22 acts causally upstream of or within negative regulation of extrinsic apoptotic signaling pathway via death domain receptors [PMID 12466268]
- Tnfrsf22 has protein binding; input Tnfsf10 [PMID 12466268]
Other statements:
- Tnfrsf22 (located in external side of plasma membrane) [PMID 12466268]